Xylan degradation in Aspergillus awamori (Black koji mold)

Class: Glycan degradation

Member: Acetylxylan esterase A, gene axeA, UniProt Q92194, EC 3.1.1.72
  Deacetylation of xylans and xylo-oligosaccharides.
  Regulation: Inactivated by di-isopropylfluorophosphate and phenylmethylsulfonylfluorid (PMSF), a specific inhibitor of serine esterases.
  Location: Secreted
Member: Exo-1,4-beta-xylosidase xlnD, gene xlnD, UniProt Q4AEG8, EC 3.2.1.37
  Hydrolysis of (1->4)-beta-D-xylans, to remove successive D-xylose residues from the non-reducing termini.
  Location: Secreted
  Function: Xylan 1,4-beta-xylosidase involved in the hydrolysis of xylan, a major structural heterogeneous polysaccharide found in plant biomass representing the second most abundant polysaccharide in the biosphere, after cellulose.
Member: Endo-1,4-beta-xylanase A, gene xynA, UniProt P55328, EC 3.2.1.8
  Endohydrolysis of (1->4)-beta-D-xylosidic linkages in xylans.
  Location: Secreted
